Endogenous H2S production, metabolism during methionine cycle
Role of Hydrogen Sulfide in the Musculoskeletal System. Jyotirmaya Behera, et al. Bone. ;124:33-39. PMC6570498, F1

First, Methionine is sequentially converted to L-cysteine through homocysteine intermediate. Methionine can also be resynthesized from homocysteine by methionine synthase (MS) activity. Second, H2S biosynthesis from L-cysteine, via the trans-sulfuration pathway by CBS, CSE, and CAT/3MST enzymes. H2S; hydrogen sulfide, CBS; cystathionine-beta-synthase, CSE; cystathionine-gamma-lyase, CAT; cysteine aminotransferase 3MST; 3-mercaptopyruvate sulfurtransferase, DAO; D-amino acid oxidase.

Text mining of the figure suggests these Homo sapiens genes: HLA-DRB1, CBS, CAT
